Enzyme: sinapoylglucose---choline O-sinapoyltransferase
EC 2.3.1.91
Class: Transferases > Acyltransferases > Transferring groups other than aminoacyl groups
Systematic name: 1-O-sinapoyl-beta-D-glucose:choline 1-O-sinapoyltransferase
Also called: sinapine synthase

Reaction
* 1-O-sinapoyl-beta-D-glucose + choline = D-glucose + sinapoylcholine

Reactions in KEGG
* D-Glucose + Sinapine <=> 1-O-Sinapoyl-beta-D-glucose + Choline (R03075)

Substrates
* 1-O-sinapoyl-beta-D-glucose; choline

Products
* D-glucose; sinapoylcholine

Pathways
* Phenylpropanoid biosynthesis (map00940)
* Biosynthesis of secondary metabolites (map01110)

Orthologs
* serine carboxypeptidase-like 19 (SCPL19, SNG2, K09756): Arabidopsis SCPL19

History
* EC 2.3.1.91 created 1986

References
* Grawe W and Strack D. Partial-purification and some properties of 1-sinapoylglucose-choline sinapoyltransferase (sinapine synthase) from seeds of Raphanus sativus L. and Sinapis alba L. Z Naturforsch C: Biosci 41:28-33 (1986)
